A drug

Properties
* Formula: C12H10ClN2O5S. Na
* Exact mass: 351.9897
* Mol weight: 352.73

Efficacy
* Diuretic, Na-K-Cl cotransporter inhibitor

Targets
* SLC12A1 (NKCC2)
* SLC12A2 (NKCC1)

Metabolism
* Transporter: SLC22A6, SLC22A8, ABCC4

Class
* Cardiovascular agent
* DG01690  Sulfonamide diuretic
* DG01747  Furosemide type diuretic
* DG01748  Loop diuretic
* DG01747  Furosemide type diuretic
* Transporter substrate
* DG02920  ABCC4 substrate
* DG02859  SLC22A6 substrate
* DG02860  SLC22A8 substrate

Name of this drug: Sodium furosemide
KEGG drug D07999
Also called: Frosemide sodium; Lasix (TN)

Classification
* Anatomical Therapeutic Chemical (ATC) classification > C CARDIOVASCULAR SYSTEM > C03 DIURETICS > C03C HIGH-CEILING DIURETICS > C03CA Sulfonamides, plain > C03CA01 Furosemide
* Drug groups > Cardiovascular agent > DG01690  Sulfonamide diuretic > DG01747  Furosemide type diuretic > DG00272  Furosemide
* Drug groups > Cardiovascular agent > DG01748  Loop diuretic > DG01747  Furosemide type diuretic > DG00272  Furosemide
* Drug groups > Transporter substrate > DG02920  ABCC4 substrate > DG00272  Furosemide
* Drug groups > Transporter substrate > DG02859  SLC22A6 substrate > DG00272  Furosemide
* Drug groups > Transporter substrate > DG02860  SLC22A8 substrate > DG00272  Furosemide
* Target-based classification of drugs > Transporters > Solute carrier family > SLC12 > SLC12A1 (NKCC2)
* Target-based classification of drugs > Transporters > Solute carrier family > SLC12 > SLC12A2 (NKCC1)
* Drug metabolizing enzymes and transporters [br08309.html] > Drug transporters

Comment
* loop diuretic
* Sulufonamide derivative
* ATC code: C03CA01
* Chemical structure group: DG00272
* Product (DG00272): D00331<JP/US>

Cross-references
* CAS: 41733-55-5
* PubChem: 96024692
* LigandBox: D07999
* J-GLOBAL: J278.262F
